Ortholog: intercellular adhesion molecule 3
KEGG ortholog K06486
Symbol: ICAM3, CD50

## Pathways
- Cell adhesion molecules (map04514)
- IgSF CAM signaling (map04517)
- Integrin signaling (map04518)

## Functional classification
- KEGG Orthology (KO) > Brite Hierarchies > Protein families: signaling and cellular processes > CD molecules
- KEGG Orthology (KO) > Brite Hierarchies > Protein families: signaling and cellular processes > Lectins
- CD molecules > Proteins
- Lectins > I-type lectins (Siglecs)

## Genes in model organisms
- Homo sapiens (human): ICAM3

## References
- Fawcett J et al. Molecular cloning of ICAM-3, a third ligand for LFA-1, constitutively expressed on resting leukocytes. Nature 360:481-4 (1992) PMID:1448173
- Kristof E et al. Novel role of ICAM3 and LFA-1 in the clearance of apoptotic neutrophils by human macrophages. Apoptosis 18:1235-51 (2013) doi:10.1007/s10495-013-0873-z
